tetrapyrrole biosynthesis II (from glycine)

Organisms with evidence: Euglena gracilis, Homo sapiens, Plasmodium falciparum, Rhodobacter capsulatus, Rhodobacter sphaeroides, Saccharomyces cerevisiae, Streptomyces nodosus asukaensis Inferred from experiment [Petricek06]
Source: MetaCyc

Reactions in order:
1. H+ + glycine + succinyl-CoA => CO2 + coenzyme A + 5-aminolevulinate (EC 2.3.1.37; 5-AMINOLEVULINIC-ACID-SYNTHASE-RXN)
   enzyme: 5-aminolevulinate synthase [Homo sapiens], encoded by ALAS1 (OK/SW-cl.121), ALAS2 (P22557); located in mitochondrion
   enzyme: 5-aminolevulinate synthase, gene not recorded (protein 5-aminolevulinate synthase subunit); cofactors: pyridoxal 5'-phosphate; inhibited by aminomalonate (competitive), heme b (noncompetitive), iodoacetamide, N-ethylmaleimide, diethylpyrocarbonate, diacetyl
   enzyme: 5-aminolevulinate synthase [Cereibacter sphaeroides], encoded by hemT (RHOS4_30750), hemA
   enzyme: 5-aminolevulinate synthase, encoded by ORF34 (Q52V68); cofactors: pyridoxal 5'-phosphate
2. 2 5-aminolevulinate => H+ + 2 H2O + porphobilinogen (EC 4.2.1.24; PORPHOBILSYNTH-RXN)
   enzyme: porphobilinogen synthase [Homo sapiens], encoded by ALAD (P13716)
   enzyme: porphobilinogen synthase [Rhodobacter capsulatus], encoded by hemB (P42504)
   enzyme: porphobilinogen synthase, gene not recorded (protein δ-aminolevulinate dehydratase subunit); activated by ammonium (allosteric), K+ (allosteric), Li+ (allosteric), Rb+ (allosteric); inhibited by Mn2+, heme b, p-chloromercuribenzoate, hydrogen cyanide (competitive), pyridoxamine, pyridoxal 5'-phosphate (noncompetitive), pyridoxal, Mg2+, protoporphyrin IX
   enzyme: porphobilinogen synthase [Escherichia coli], encoded by hemB (b0369); cofactors: Zn2+; inhibited by o-phenanthroline, Mg2+; located in cytosol
   enzyme: porphobilinogen synthase [Cereibacter sphaeroides], encoded by hemB
3. 4 porphobilinogen + H2O => preuroporphyrinogen + 4 ammonium (EC 2.5.1.61; OHMETHYLBILANESYN-RXN)
   enzyme: hydroxymethylbilane synthase [Escherichia coli], encoded by hemC (b3805); cofactors: dipyrromethane cofactor; inhibited by pyridoxal 5'-phosphate, sodium tetrahydridoborate; located in cytosol
   enzyme: porphobilinogen deaminase [Arabidopsis thaliana], encoded by HEMC (At5g08280); cofactors: dipyrromethane cofactor; inhibited by Co2+, Zn2+, Ag+, Hg2+, hydroxylamine, Na+, 2-bromoporphobilinogen (competitive), ammonia, K+, Cd2+; located in chloroplast
   enzyme: porphobilinogen deaminase, gene not recorded; inhibited by I2, p-chloromercuribenzoate, Hg2+, N-ethylmaleimide
   enzyme: porphobilinogen deaminase [Homo sapiens], encoded by HMBS (P08397)
   enzyme: porphobilinogen deaminase [Cereibacter sphaeroides], encoded by hemC
4. preuroporphyrinogen => uroporphyrinogen-III + H2O (EC 4.2.1.75; UROGENIIISYN-RXN)
   enzyme: uroporphyrinogen III cosynthetase, gene not recorded; inhibited by sodium chloride, potassium chloride, Mg2+, sodium sulfate, ammonium chloride
   enzyme: uroporphyrinogen-III synthase [Escherichia coli], encoded by hemD (b3804); located in cytosol
   enzyme: uroporphyrinogen III synthase [Arabidopsis thaliana], encoded by AT2G26540 (At2g26540); located in chloroplast
   enzyme: uroporphyrinogen III synthase, gene not recorded
   enzyme: uroporphyrinogen-III synthase [Homo sapiens], encoded by UROS (P10746)

Genes (13): ALAS1, hemT, ORF34, ALAS2, hemA, ALAD, hemB, hemC, HEMC, HMBS, hemD, AT2G26540, UROS

Identifier: PWY-5189
Pathway class: Tetrapyrrole Biosynthesis
Part of: superpathway of bacteriochlorophyll a biosynthesis; superpathway of heme b biosynthesis from glycine
Expected taxonomic range: Streptomyces; Euglenozoa; Alveolata; Pseudomonadota; Metazoa; Fungi
References: PMID 10491185, 18314007, 16816183, 15144063, 7592416

Summary:
Tetrapyrrole compounds include four rings of the pyrrole type, generally linked together by single-atom bridges between the α positions of the five-membered pyrrole rings. Tetrapyrroles usually function as a metal-binding cofactor in many important enzymes, proteins and pigments, such as heme, chlorophyll, cobalamine (vitamin B12), siroheme, and cofator F430.

The tetrapyrrole biosynthetic pathway shown here beginning with glycine and succinyl-CoA (a TCA cycle intermediate) is found in animals, fungi, apicomplexan protozoa (such as the malaria parasite Plasmodium falciparum [PMID 15144063]), and members of the α-proteobacteria. In other bacteria (including Escherichia coli) and archaea, tetrapyrrole biosynthesis begins with glutamate instead of glycine (see tetrapyrrole biosynthesis I (from glutamate)). Plants, who biosynthesize tetrapyrrole for use as heme and chlorophyll, also synthesize it from glutamate. Interestingly, the chloroplast-containing protozoan Euglena gracilis possesses both pathways.

Regardless whether the starting point is glycine or glutamate, both pathways converge at the intermediate 5-aminolevulinate and proceed through the important intermediate uroporphyrinogen-III, which is a major branch point that leads to biosynthesis of different tetrapyrrole compounds, such as the corrinoid cobalamine (vitamin B12) (see MetaCyc pathways adenosylcobalamin biosynthesis II (late cobalt incorporation) and adenosylcobalamin biosynthesis I (early cobalt insertion)), the methanogenic coenzyme F430 (see factor 430 biosynthesis), siroheme (see siroheme biosynthesis), and heme D.

This pathway has been studied in the photosynthetic purple nonsulfur α-proteobacterium Rhodobacter sphaeroides, which posesses two chromosomes and five additional replicons. In this organism there are two genes encoding 5-aminolevulinate synthase, hemA and hemT, that are present on chromosomes 1 and 2, respectively. Biosynthesis of the tetrapyrrole cofactors heme, bacteriochlorophyll a, siroheme and cob(I)alamin in this organism is highly regulated and is dependent upon expression of these two isozymes (in [PMID 7592416, 10491185]).
